Pathway figure: Regulatory effect of circDhx32 on cardiac I/R injury
Paper: Circular RNA circDhx32 promotes cardiac inflammatory responses in mouse cardiac ischemia-reperfusion injury via binding to FOXO1 competed with AdipoR1. Wei Si, et al. Acta Pharmacol Sin. 2025 Jun 17;46(11). PMC12552442, F7
Candidate Homo sapiens genes, from OCR of the figure and alias matching: YTHDF2, ALKBH5, YTHDC1, ADIPOR1, FOXO1, TNF
Candidate Mus musculus genes, from OCR of the figure and alias matching: Ythdf2, Alkbh5, Ythdc1, Adipor1, Foxo1, Tnf, Il1

Caption: YTHDF2 and YTHDC1 recognize fewer m6A modification sites on circDhx32 caused by ALKBH5 and increase its stability and nuclear retention in cardiac I/R model mice. Nuclear circDhx32 binds to FOXO1 and then competitively relieves its ability to activate AdipoR1, ultimately inhibiting the expression of AdipoR1 and thereby exacerbating the inflammatory response in cardiac I/R model mice by regulating the AMPK/NF-κB signaling pathway
